MNXR96120: archaetidylglycerol hydrogenase

Reaction: 8 NADP(+) (MNXM5) + archaetidylglycerol (MNXM91373) = 8 NADPH (MNXM738702) + 2,3-di-O-geranyl-sn-glycerol-1-phospho-3'-sn-glycerol (MNXM91856)
Not balanced or not checked.
Compounds:
- NADP(+) (MNXM5; chebi:58349), C21H25N7O17P3, charge -3, SMILES NC(=O)C1=CC=C[N+]([C@@H]2O[C@H](COP(=O)([O-])OP(=O)([O-])OC[C@H]3O[C@@H](N4C=NC5=C4N=CN=C5N)[C@H](OP(=O)([O-])[O-])[C@@H]3O)[C@@H](O)[C@H]2O)=C1
- archaetidylglycerol (MNXM91373; chebi:193565), C46H94O8P, charge -1, SMILES CC(C)CCC[C@@H](C)CCC[C@@H](C)CCC[C@@H](C)CCOC[C@@H](COP(=O)([O-])OC[C@H](O)CO)OCC[C@H](C)CCC[C@H](C)CCC[C@H](C)CCCC(C)C
- NADPH (MNXM738702; chebi:57783), C21H26N7O17P3, charge -4, SMILES NC(=O)C1=CN([C@@H]2O[C@H](COP(=O)([O-])OP(=O)([O-])OC[C@H]3O[C@@H](N4C=NC5=C4N=CN=C5N)[C@H](OP(=O)([O-])[O-])[C@@H]3O)[C@@H](O)[C@H]2O)C=CC1
- 2,3-di-O-geranyl-sn-glycerol-1-phospho-3'-sn-glycerol (MNXM91856; biggM:dggpg)

The same reaction in each source database:
- BiGG ATGH: 8 Nicotinamide adenine dinucleotide phosphate + 2,3-di-O-phytanyl-sn-glycerol-1-phospho-3'-sn-glycerol = 8 H+ + 8 Nicotinamide adenine dinucleotide phosphate - reduced + 2,3-di-O-geranyl-sn-glycerol-1-phospho-3'-sn-glycerol
- ModelSEED rxn10441 (archaetidylglycerol hydrogenase; ATGH): 8 NADPH + 8 H+ + 2,3-di-O-geranyl-sn-glycerol-1-phospho-3'-sn-glycerol = 8 NADP + 2,3-di-O-phytanyl-sn-glycerol-1-phospho-3'-sn-glycerol
